A KEGG ortholog group

## Functional classification
- KEGG Orthology (KO) > Brite Hierarchies > Protein families: signaling and cellular processes > Cytoskeleton proteins
- Cytoskeleton proteins > Eukaryotic cytoskeleton proteins > Microtubules > Tubulin-binding proteins > Microtubule-associated proteins (MAPs)

This ortholog is protein WAVE-DAMPENED 2 and related proteins.
KEGG ortholog K28095
Symbol: WVD2, WDL

## Genes in model organisms
- Arabidopsis thaliana (thale cress): MDP40, AT1G54460, AT1G70950, AT2G25480, AT2G35880, AT3G01710, WDL1, AT3G23090, AT3G26050, AT4G32330, WVD2
- Oryza sativa japonica (Japanese rice): 4328646, 4334440, 4341479, 4342589, 4350753

## References
- Yuen CY et al. WVD2 and WDL1 modulate helical organ growth and anisotropic cell expansion in Arabidopsis. Plant Physiol 131:493-506 (2003) PMID:12586874
